Cyclazocine (USAN/INN)
KEGG drug D03618

[Properties]
  Formula: C18H25NO
  Exact mass: 271.1936
  Mol weight: 271.40

[Efficacy]
  Analgesic

[Targets]
  OPRM1
  OPRK1

[Pathways of the targets]
  Neuroactive ligand-receptor interaction (hsa04080)

[Class]
  Neuropsychiatric agent
  DG01564  Opioid receptor agonist
  Analgesic
  DG01984  Opioid analgesics
  DG01586  Opioid receptor antagonist

[Classification]
  Drug groups > Neuropsychiatric agent > DG01564  Opioid receptor agonist
  Drug groups > Analgesic > DG01984  Opioid analgesics
  Drug groups > Analgesic > DG01586  Opioid receptor antagonist
  Target-based classification of drugs > G Protein-coupled receptors > Rhodopsin family > Opioid > OPRM1
  Target-based classification of drugs > G Protein-coupled receptors > Rhodopsin family > Opioid > OPRK1

[Cross-references]
  CAS: 3572-80-3
  PubChem: 47205873
  LigandBox: D03618
  J-GLOBAL: J8.168J
